Other SLC26 anion exchangers
Organism: Homo sapiens
Source: scConnect, family

Members (4):
SLC26A10P, SLC26A11, SLC26A5, SLC26A8